EC 3.1.1.4: phospholipase A2 (BRENDA) (part 11 of 22)
Reaction: phosphatidylcholine + H2O = 1-acylglycerophosphocholine + a carboxylate
Inhibitors (-) in Mus musculus: 3-[(3-cholamidopropyl)-dimethylammonio]-1-propanesulfonate [Steiner 1991]; Nonidet-P40 [Steiner 1991]; sodium deoxycholate [Steiner 1991]; bromoenol lactone (inhibits at 0.025 mM) [Winstead 2000]; neither PAP-1 nor PKC inhibition reduces GIVA PLA2 synergistic activation by stimulation with Kdo2-Lipid A and ATP. Neither EDTA nor EGTA reduce the arachidonic acid release [Grkovich 2009]; pyrrophenone (pretreatment of cells with pyrrophenone reduces Kdo2-lipid A stimulated arachidonic acid release to background levels) [Grkovich 2009]; ([1-[amino(oxo)acetyl]-3-(biphenyl-2-ylmethyl)-2-(2-methylpropyl)indolizin-8-yl]oxy)acetic acid [Oslund 2008]; ([3-[amino(oxo)acetyl]-1-benzyl-2-(2-methylpropyl)-1H-benzo[g]indol-4-yl]oxy)acetic acid [Oslund 2008]; 2-(1-benzyl-2-ethyl-4-methoxy-1H-benzo[g]indol-3-yl)-2-oxoacetamide [Oslund 2008]; 2-(3-(2-amino-2-oxoacetyl)-1-benzyl-2-ethyl-1H-6,7-benzoindol-4-yloxy)acetic acid [Oslund 2008]; 2-([3-[amino(oxo)acetyl]-1-benzyl-2-(2-methylpropyl)-1H-benzo[g]indol-4-yl]oxy)-N-(phenylsulfonyl)acetamide [Oslund 2008]; 2-([3-[amino(oxo)acetyl]-1-benzyl-2-(2-methylpropyl)-1H-indol-4-yl]oxy)-N-(phenylsulfonyl)acetamide [Oslund 2008]; 2-([3-[amino(oxo)acetyl]-1-benzyl-2-ethyl-1H-benzo[g]indol-4-yl]oxy)-N-(phenylsulfonyl)acetamide [Oslund 2008]; 2-([3-[amino(oxo)acetyl]-1-benzyl-2-ethyl-1H-indol-4-yl]oxy)-N-(phenylsulfonyl)acetamide [Oslund 2008]; 2-[1-benzyl-2-(2-methylpropyl)-4-(2-oxopropoxy)-1H-indol-3-yl]-2-oxoacetamide [Oslund 2008]; 2-[1-benzyl-4-(2-oxopropoxy)-2-propyl-1H-indol-3-yl]-2-oxoacetamide [Oslund 2008]; 2-[3-(biphenyl-2-ylmethyl)-2-ethyl-8-(2-oxopropoxy)indolizin-1-yl]-2-oxoacetamide [Oslund 2008]; 2-[3-(biphenyl-2-ylmethyl)-2-ethyl-8-methoxyindolizin-1-yl]-2-oxoacetamide [Oslund 2008]; indoxam [Oslund 2008]; LY315920 (i.e. [[3-(aminooxoacetyl)-2-ethyl-1-(phenylmethyl)-1H-indol-4-yl]oxy]acetate) [Oslund 2008]; substituted indole and 6,7-benzoindole inhibitor binding, molecular modeling, overview [Oslund 2008]; tert-butyl ([3-[amino(oxo)acetyl]-1-benzyl-2-(2-methylpropyl)-1H-indol-4-yl]oxy)acetate [Oslund 2008]; arachidonyl trifluoromethyl ketone (AACOCF3, both de novo lysophosphatidic acid production and neuropathic pain-like behaviors are substantially abolished by intrathecal injection of arachidonyl trifluoromethyl ketone, a mixed inhibitor of cPLA2 and iPLA2, at 1 h after injury) [Ma 2010]; bromoenol lactone (both de novo lysophosphatidic acid production and neuropathic pain-like behaviors are substantially abolished by intrathecal injection of bromoenol lactone, an iPLA2 inhibitor, at 1 h after injury) [Ma 2010]
Inhibitors (-) in Mus musculus: AACOCF3 (PLA2 inhibitor, does not affect basal Mn2+ entry, but strongly reduces the enhanced Mn2+ entry of thapsigargin-treated fibers) [Boittin 2010]; bromoenol lactone (specific suicide substrate of PLA2, does not affect basal Mn2+ entry, but strongly reduces the enhanced Mn2+ entry of thapsigargin-treated fibers) [Boittin 2010]; 1-palmitylthio-2-palmitoylamido-1,2-dideoxy-sn-glycero-3-phosphorylcholine (competitive inhibitor toward recombinant sPLA2, dose-dependent inhibition) [Chalbot 2009]; recombinant sPLA2 is not inhibited by bromoenol lactone or AACOCF3 (arachidonyl trifluoromethyl ketone) [Chalbot 2009]; pyrroxyphene (significantly inhibits both the increase in levels of cPLA2 alpha and eicosanoids as well as the mRNA expression of matrix metalloproteinase-3, -8, -9, -13, and cyclooxygenase-2. Strongly inhibits the incidence of arthritis and bone destruction) [Tai 2010]; arachidonyl trifluoromethyl ketone (AACOCF3, highly selective cPLA2 inhibitor, inhibits the Amplex Red signal in mitochondria from denervated muscle and from Sod1-/- mice) [Bhattacharya 2009]; bromoenol lactone (iPLA2 inhibitor, does not inhibit the Amplex Red signal) [Bhattacharya 2009]; 4-[2-aminoethyl]benzensulfonyl fluoride (pefabloc, inhibition of activity at 1 mM) [Markakis 2010]; during low density lipoprotein oxidation with 0.005 mM CuSO4, the remaining Lp-PLA2 activity after 6h is approximately 40-50% while after 24h only 10-15% of the initial activity is preserved [Markakis 2010]; arachidonyltrifluoromethyl ketone [Ghomashchi 2010]; pyrrolidine-1 (isoform cPLA2alpha inhibitor) [Ghomashchi 2010]; pyrrolidine-2 (isoform cPLA2alpha inhibitor) [Ghomashchi 2010]; LY 329722 (specific inhibitor of secreted phospholipase A2) [Escoffier 2011]; diethyl 4-nitrophenyl phosphate [Fisher 2018]; no inhibition by bromoenol lactone [Fisher 2018]
IC50 in Mus musculus: IC50 values of diverse isozymes, overview [Oslund 2008]; 0.000006 mM for 2-(3-(2-amino-2-oxoacetyl)-1-benzyl-2-ethyl-1H-6,7-benzoindol-4-yloxy)acetic acid (isozyme sPLA2 group IIX) [Oslund 2008]; 0.000012 mM for 2-([3-[amino(oxo)acetyl]-1-benzyl-2-ethyl-1H-indol-4-yl]oxy)-N-(phenylsulfonyl)acetamide (isozyme sPLA2 group IIE) [Oslund 2008]; 0.00002 mM for 2-[1-benzyl-4-(2-oxopropoxy)-2-propyl-1H-indol-3-yl]-2-oxoacetamide (isozyme sPLA2 group IIX) [Oslund 2008]; 0.000034 mM for 2-(1-benzyl-2-ethyl-4-methoxy-1H-benzo[g]indol-3-yl)-2-oxoacetamide (isozyme sPLA2 group IIA) [Oslund 2008]; 0.000035 mM for indoxam (isozyme sPLA2 group IIE) [Oslund 2008]; 0.000035 mM for 2-([3-[amino(oxo)acetyl]-1-benzyl-2-ethyl-1H-benzo[g]indol-4-yl]oxy)-N-(phenylsulfonyl)acetamide (isozyme sPLA2 group IIX) [Oslund 2008]; 0.00007 mM for LY315920 (isozyme sPLA2 group IIA) [Oslund 2008]; 0.00013 mM for ([3-[amino(oxo)acetyl]-1-benzyl-2-(2-methylpropyl)-1H-benzo[g]indol-4-yl]oxy)acetic acid (isozyme sPLA2 group IIF) [Oslund 2008]; 0.00023 mM for 2-[3-(biphenyl-2-ylmethyl)-2-ethyl-8-methoxyindolizin-1-yl]-2-oxoacetamide (isozyme sPLA2 group IIE) [Oslund 2008]; 0.00041 mM for 2-[3-(biphenyl-2-ylmethyl)-2-ethyl-8-(2-oxopropoxy)indolizin-1-yl]-2-oxoacetamide (isozyme sPLA2 group IIE) [Oslund 2008]; 0.00045 mM for 2-([3-[amino(oxo)acetyl]-1-benzyl-2-(2-methylpropyl)-1H-benzo[g]indol-4-yl]oxy)-N-(phenylsulfonyl)acetamide (isozyme sPLA2 group IIF) [Oslund 2008]; 0.00058 mM for 2-[1-benzyl-2-(2-methylpropyl)-4-(2-oxopropoxy)-1H-indol-3-yl]-2-oxoacetamide (isozyme sPLA2 group IIB) [Oslund 2008]; 0.0011 mM for ([1-[amino(oxo)acetyl]-3-(biphenyl-2-ylmethyl)-2-(2-methylpropyl)indolizin-8-yl]oxy)acetic acid (isozyme sPLA2 group IIF) [Oslund 2008]; 0.0016 mM for 2-([3-[amino(oxo)acetyl]-1-benzyl-2-(2-methylpropyl)-1H-indol-4-yl]oxy)-N-(phenylsulfonyl)acetamide (above, isozyme sPLA2 group IIA-IIX) [Oslund 2008]
KM in Mus musculus: kinetics of interaction between sPLA2 and lymphocyte cell membranes, overview [Bailey 2007]
Specific activity in Mus musculus: 0.000245 µmol/min/mg (isoform cPLA2beta, using 1-palmitoyl-2-arachidonyl-sn-glycerol-3-phosphocholine as substrate, in 10 mM MOPS, pH 7.2, 0.5 mM EGTA, 100 mM KCl, 0.5 mg/ml bovine serum albumin, in the absence of Ca2+, at 37°C) [Ghomashchi 2010]; 0.000295 µmol/min/mg (isoform cPLA2beta, using 1-palmitoyl-2-arachidonyl-sn-glycerol-3-phosphocholine as substrate, in 10 mM MOPS, pH 7.2, 0.5 mM EGTA, 100 mM KCl, 0.5 mg/ml bovine serum albumin, 0.02 mM Ca2+, at 37°C) [Ghomashchi 2010]; 0.00245 µmol/min/mg (isoform cPLA2zeta, using 1-palmitoyl-2-arachidonyl-sn-glycerol-3-phosphocholine as substrate, in 10 mM MOPS, pH 7.2, 0.5 mM EGTA, 100 mM KCl, 0.5 mg/ml bovine serum albumin, in the absence of Ca2+, at 37°C) [Ghomashchi 2010]; 0.06 µmol/min/mg (isoform cPLA2zeta, using 1-palmitoyl-2-arachidonyl-sn-glycerol-3-phosphocholine as substrate, in 10 mM MOPS, pH 7.2, 0.5 mM EGTA, 100 mM KCl, 0.5 mg/ml bovine serum albumin, 0.02 mM Ca2+, at 37°C) [Ghomashchi 2010]; 0.365 µmol/min/mg (isoform cPLA2beta, using 1-palmitoyl-sn-glycero-3-phosphocholine as substrate, in 10 mM MOPS, pH 7.2, 0.5 mM EGTA, 100 mM KCl, 0.5 mg/ml bovine serum albumin, 0.02 mM Ca2+, at 37°C) [Ghomashchi 2010]; 0.3695 µmol/min/mg (isoform cPLA2zeta, using 1-palmitoyl-sn-glycero-3-phosphocholine as substrate, in 10 mM MOPS, pH 7.2, 0.5 mM EGTA, 100 mM KCl, 0.5 mg/ml bovine serum albumin, 0.02 mM Ca2+, at 37°C) [Ghomashchi 2010]; 0.372 µmol/min/mg (isoform cPLA2zeta, using 1-palmitoyl-sn-glycero-3-phosphocholine as substrate, in 10 mM MOPS, pH 7.2, 0.5 mM EGTA, 100 mM KCl, 0.5 mg/ml bovine serum albumin, in the absence of Ca2+, at 37°C) [Ghomashchi 2010]; 0.381 µmol/min/mg (isoform cPLA2beta, using 1-palmitoyl-sn-glycero-3-phosphocholine as substrate, in 10 mM MOPS, pH 7.2, 0.5 mM EGTA, 100 mM KCl, 0.5 mg/ml bovine serum albumin, in the absence of Ca2+, at 37°C) [Ghomashchi 2010]
Function in Mus musculus: physiological function (PLA2- and autotaxin-mediated de novo lysophosphatidic acid production in the early phase is involved in nerve injury-induced neuropathic pain) [Ma 2010]; physiological function (iPLA2 is responsible for the enhanced Mn2+ entry occurring upon Ca2+ store depletion, iPLA2 hydrolysis products are involved in the gating of store-operated channels) [Boittin 2010]; physiological function (cPLA2 alpha plays an important role in the pathogenesis of collagen-induced arthritis. cPLA2 alpha activity increases in hind paws of collagen-induced arthritic mice) [Tai 2010]; physiological function (cPLA2 may be a potential source of fatty acid hydroperoxides. cPLA2 is a key mediator of the high state 1 Amplex Red signal (thought to be highly specific for hydrogen peroxide) that occurs in response to denervation, most likely by preventing the release of fatty acid hydroperoxides from lipid hydroperoxides in the bilayer. Elevation of cPLA2 is potentially a common phenomenon in mice that exhibit muscle atrophy associated with a loss of innervation) [Bhattacharya 2009]; malfunction (absence of the GIVA PLA2 gene significantly reduces the effects of many inflammatory disease) [Burke 2009c]; physiological function (GVIA PLA2 plays an important role in bone formation, apoptosis, insulin secretion, and sperm development. GVIA PLA2 in combination with the GIVA PLA2 play an important role in Wallerian degeneration and axon regeneration in nerve injury. GIVA PLA2 is generally considered to be a central enzyme mediating generation of eicosanoids and hence many inflammatory processes) [Burke 2009c]; malfunction (progressive inactivation of Lp-PLA2 during low density lipoprotein oxidation leads to an increased uptake of oxidized low density lipoprotein by macrophages, which can be primarily attributed to the increased uptake of the oxidized phospholipids enriched lipid moiety of oxidized low density lipoprotein. Inhibition of Lp-PLA2 activity has no effect on the uptake of ApoB-liposomes conjugates with ApoB isolated from moderately oxidized low density lipoprotein, moderately oxidized low density lipoprotein with inhibited LpPLA2 activity, heavily oxidized low density lipoprotein and heavily oxidized low density lipoprotein with inhibited LpPLA2 activity) [Markakis 2010]; physiological function (Lp-PLA2 activity reduces the uptake of oxidized low density lipoprotein by peritoneal macrophages. Lp-PLA2 does not affect the uptake of oxidized low density lipoprotein via the ApoB moiety. Lp-PLA2 reduces the uptake of oxidized low density lipoprotein via the lipid moiety) [Markakis 2010]
Function in Mus musculus: physiological function (group X secreted phospholipase A2 (sPLA2) acts as a potent inhibitor of sperm motility that decreases track speed and lateral displacement of the head of both noncapacitated and capacitated sperm. sPLA2 selects a sperm subpopulation for fertilization based on its effect on sperm motility) [Escoffier 2011]; physiological function (isoform PLA2IValpha is selectively activated upon Fc receptor-mediated phagocytosis in macrophages and rapidly translocates to the site of the nascent phagosome. Pharmacological inhibition of PLA2IValpha by pyrrophenone reduces particle internalization by up to 50%. Fibroblasts from PLA2IValpha knock-out mice overexpressing FcRIIA and able to internalize IgG-opsonized beads show 50% lower phagocytosis, compared with wild-type cells. Transfection of the catalytically inactive deleted PLA2IValpha mutant PLA2IValpha(1-525) and point mutant PLA2IValpha-S228C promotes recovery of this impaired function. Transfection of the PLA2IValpha C2 domain, but not of PLA2IValpha-D43N, which cannot bind to membranes, rescues FcR-mediated phagocytosis) [Zizza 2012]; malfunction (lack of cPLA2alpha prolongs the G1 phase and reduces the proliferating capacity in response to mitogen stimulation without a significant change in the duration of the other phases of the cell cycle) [Naini 2016]; physiological function (the enzyme plays an important role in induction of cell cycle progression at the G1 phase in mesangial cells through inhibition of FOXO1 activity) [Naini 2016]; physiological function (the enzyme has important physiological roles in the turnover (synthesis and degradation) of lung surfactant phospholipids, in the repair of peroxidized cell membranes, and in the activation of NADPH oxidase type 2) [Fisher 2018]; malfunction (primary microglial cells isolated from cPLA2alpha-deficient mice generate significantly less nitric oxide and reactive oxygen species as compared with the wild-type mice. Microglia isolated from iPLA2beta-deficient mice do not show a decrease in LPS-induced nitric oxide and reactive oxygen species production) [Chuang 2015]; physiological function (the enzyme plays a crucial role in reactive oxygen species/nitric oxide signaling during microglial activation through the lipoxygenase pathway) [Chuang 2015]; malfunction (mice deficient in secreted phospholipase A2 IIF are protected from epidermal hyperplasia in psoriasis, contact dermatitis, and skin cancer, where ethanolamine lysoplasmalogen is selectively reduced in the KO skin relative to wild-type skin) [Yamamoto 2017]
Function in Mus musculus: malfunction (when fed a high-fat diet, sPLA2-IIE-deficient mice display lower weight gain, adiposity, and fatty liver, accompanied by alterations in plasma lipoprotein profiles) [Yamamoto 2017]; physiological function (adipocyte inducible sPLA2-IIE targets phospholipids in lipoproteins) [Yamamoto 2017]; physiological function (role in adaptive immunity. secreted phospholipase A2-IID preferentially hydrolyzes arachidonic acid- or docosahexaenoic acid-containing phosphatidylethanolamine in lymph nodes, thereby mobilizing arachidonic acid- and particularly docosahexaenoic acid-derived antiinflammatory lipid mediators that attenuate the Th1-mediated immunity) [Yamamoto 2017]; physiological function (secreted phospholipase A2 IIF referentially hydrolyzes plasmalogen secreted from keratinocytes to produce lysoplasmalogen, which in turn promotes the hyperproliferation and activation of keratinocytes, leading to aggravation of epidermal-hyperplasic disorders. sPLA2-IIF transgenic mice spontaneously developed psoriasis-like epidermal hyperplasia and alopecia, with preferential hydrolysis of DHA-containing phosphatidylethanolamine to give rise to acyl and plasmalogen (P-) forms of lysophosphatidylethanolamine molecular species in addition to (4Z,7Z,10Z,13Z,16Z,19Z)-docosa-4,7,10,13,16,19-hexaenoate (DHA)) [Yamamoto 2017]; physiological function (the enzyme plays a role as an omega3 PUFA mobilizer. sPLA2-X secreted from sperm acrosomes selectively hydrolyzes docosahexaenoic acid- or docosapentaenoic acid-containing phosphatidylcholine in the sperm membrane to release docosahexaenoic acid, docosapentaenoic acid, and lysophosphatidylcholine, and the defective fertilization ability of sPLA2-X KO sperm was corrected by these lipids (docosapentaenoic acid in particular), suggesting the importance of the sPLA2-X-driven docosapentaenoic acid for successful fertilization) [Yamamoto 2017]
Expression in Mus musculus: up-regulated (cPLA2 protein levels are increased ca. 2fold in muscle homogenates 7 days post-denervation. The cPLA2 protein levels are also elevated in Sod1-/- and G93A mice) [Bhattacharya 2009]
Localisation in Mus musculus: cytoplasm (cells harvested in EGTA) [Steiner 1991]; plasma membrane (cells harvested in buffer containing free Ca2+) [Steiner 1991]; cytosol [Winstead 2000, Kita 2006, Ghomashchi 2010, Zizza 2012, Naini 2016, Fisher 2018, Chuang 2015]; membrane [Winstead 2000, Bailey 2007, Bate 2008]; extracellular [Bailey 2007]; lysosome [Abe 2006]; cytosol (cPLA2 isozymes of group IVA, IVD, IVE, IVF) [Burke 2009a]; extracellular (sPLA2 isozymes of groups IIC, IIE, IIF, IID, IIi, V, X, and XII) [Burke 2009a]; lysosome (lysosomal PLA2 isozyme) [Burke 2009a]; membrane (binding of the GIVA PLA2 to the membrane is mediated through three mechanisms: Ca2+ mediated translocation, binding of secondary lipid messengers, and phosphorylation) [Burke 2009a]; iPLA2 is primarily located in the vicinity of the sarcolemma [Boittin 2010]; mitochondrion [Bhattacharya 2009]; vesicle [Ghomashchi 2010]; lysosome (and lysosomal-related organelles) [Fisher 2018]
Source tissue in Mus musculus: breast adenocarcinoma cell [Steiner 1991]; mammary gland [Steiner 1991]; P-388D1 cell (macrophage-like cell line) [Winstead 2000]; lymphocyte [Bailey 2007]; lymphoma cell [Bailey 2007]; S49 cell [Bailey 2007]; macrophage [Grkovich 2009]; RAW-264.7 cell [Grkovich 2009]; hypothalamus [Bate 2008]; the enzyme co-precipitates with the alternatively folded cellular prion protein isoform PrPSc [Bate 2008]; neuron (primary cortical neurons) [Bate 2008]; neuronal cell [Bate 2008]; ScGT1 cell (a hypothalamic neuronal cell line) [Bate 2008]; ScN2a cell (a hypothalamic neuronal cell line) [Bate 2008]; brain (group IIE sPLA2) [Burke 2009a]; embryo (group IIF sPLA2) [Burke 2009a]; heart (group IIE and V sPLA2) [Burke 2009a]; lung (group V sPLA2) [Burke 2009a]; macrophage (group V sPLA2) [Burke 2009a]; pancreas (group IID sPLA2) [Burke 2009a]; spleen (group IID sPLA2) [Burke 2009a]; testis (group IIC and IIF sPLA2) [Burke 2009a]; uterus (group IIE sPLA2) [Burke 2009a]; spinal cord [Ma 2010]; muscle (murine model of Duchenne muscular dystrophy) [Boittin 2010]; hindlimb [Bhattacharya 2009]; skeletal muscle [Bhattacharya 2009]; peritoneal macrophage [Markakis 2010]; sperm [Escoffier 2011]; fibroblast (embryonic) [Naini 2016]; mesangial cell [Naini 2016]; adipocyte [Yamamoto 2017]; dendritic cell (secreted phospholipase A2-IID is preferentially and abundantly expressed in dendritic cells in lymphoid organs) [Yamamoto 2017]; keratinocyte (sPLA2-IIF is expressed in terminally differentiated keratinocytes in the suprabasal epidermis and markedly increased in psoriatic skin) [Yamamoto 2017]; semen (enzyme is secreted from sperm acrosomes) [Yamamoto 2017]
Post-translational modification in Mus musculus: phosphoprotein (the enzyme contains phosphorylation sites at Ser505, Ser515, and Ser727) [Kita 2006]; phosphoprotein (prion infection greatly increased the phosphorylation of cPLA2 leading to increased activation of the PLA2 pathway) [Bate 2008]; glycoprotein (lysosomal isozyme) [Burke 2009a]; phosphoprotein (on both primary and BV-2 microglial cells, stimulation with lipopolysaccharide or interferon gamma results in a time-dependent increase in phosphorylation of cPLA2) [Chuang 2015]
Variants in Mus musculus: construction of cytosolic PLA2 null mutant mice, phenotype, e.g. with loss of renal concentration function, overview [Kita 2006]; construction and phenoytpe of Lpla2-deficient mice, overview [Abe 2006]; knockout mice deficient in GIVA PLA2 show significant decreases in allergic response, damage from acute lung injury, and postischaemic brain injury [Burke 2009a]; H48Q (mutant with very weak enzymatic activity) [Escoffier 2011]
Subunits in Mus musculus: x * 85000-110000, about, SDS-PAGE [Kita 2006]; the enzyme contains a catalytic lipase domain and a C2 CaLB domain, domain structure, overview [Kita 2006]; 85000-100000, cytoslic cPLA2s [Burke 2009a]
Molecular weight in Mus musculus: 85000-88000 Da (aggregated form) [Winstead 2000]; 45000 Da (Western blot analysis) [Markakis 2010]
pH optimum in Mus musculus: 8.1 (substrate: phosphatidylethanolamine, without DTT) [Steiner 1991]; 9 (substrate: phosphatidylethanolamine, with DTT) [Steiner 1991]; 9.5 (substrate: phosphatidylcholine, without DTT) [Steiner 1991]; 9.7 (substrate: phosphatidylcholine, with DTT) [Steiner 1991]; 4.5 (assay at) [Abe 2006]
Temperature optimum in Mus musculus: 37 °C (assay at) [Abe 2006]
Cloning in Mus musculus: chromosomal location at 1G1, phylogenetic tree [Kita 2006]; gene lpla2, overexpression in MDKC cells [Abe 2006]; expression of sPLA2s from groups IIE, III, V, and X in HEK-293T and CHO-K1 cells and secretion of the recombinant protein. Enhancement of expression and secretion of the isozymes by co-expression of several different engineered His6-tagged human small ubiquitin-like modifier, i.e. SUMO, proteins, overview [Peroutka 2008]; expressed in Sf9 insect cells [Ghomashchi 2010]
Purification in Mus musculus: partially purified by gel filtration and on anion exchange column [Markakis 2010]; Ni-NTA resin column chromatography [Ghomashchi 2010]
Application in Mus musculus: drug development (targeted inhibition of PLA2- and autotaxin-mediated lysophosphatidic acid synthesis may be a potential strategy for the prevention of nerve injury-induced neuropathic pain) [Ma 2010]; drug development (inhibition of iPLA2 and lysophospholipid production may be of interest to reduce Ca2+ entry and subsequent degeneration of dystrophic muscle) [Boittin 2010]; drug development (potential therapeutic role for cPLA2 alpha inhibitors in the treatment of human rheumatoid arthritis. Oral administration of pyrroxyphene achieves anti-arthritic activity through inhibition of cPLA2 alpha activity, which leads to a reduction in eicosanoid levels and suppression of matrix metalloproteinases and cyclooxygenase-2 mRNA expression) [Tai 2010]; pharmacology (pharmacological targeting of the enzyme may have important therapeutic benefits in disease mechanisms that involve excessive cell proliferation, in particular, cancer and proliferative glomerulopathies) [Naini 2016]
Names used in Mus musculus: Group VIA PLA2 [Winstead 2000]; cPLA2 [Kita 2006, Bate 2008, Ma 2010, Bhattacharya 2009]; cytosolic phospholipase A2 [Kita 2006, Ma 2010, Bhattacharya 2009]; the cytosolic PLA2 belongs to the group IV PLA2s [Kita 2006]; secretory phospholipase A2 [Bailey 2007]; sPLA2 [Bailey 2007, Oslund 2008, Peroutka 2008, Chalbot 2009, Yamamoto 2017]; Lpla2 [Abe 2006, Burke 2009a]; lysosomal phospholipase A2 [Abe 2006]; GIVA PLA2 [Grkovich 2009, Burke 2009c]; group IVA phospholipase A2 [Grkovich 2009]; cytoplasmic phospholipase A2 [Bate 2008]; ACS [Burke 2009a]; Ca2+-independent iPLA2 [Burke 2009a]; cytosolic cPLA2 [Burke 2009a]; lipoprotein-associated PLA2 [Burke 2009a]; LLPL [Burke 2009a]; Lp-PLA2 [Burke 2009a, Markakis 2010]; lysophospholipase [Burke 2009a]; lysosomal PLA2 [Burke 2009a]; neuropathy target esterase [Burke 2009a]; PLA2 [Burke 2009a]; secreted sPLA2 [Burke 2009a]; secreted phospholipase A2 isozymes from groups A, B, D, E, F, V, and X [Oslund 2008]; secreted phospholipases A2 [Oslund 2008]; sPLA2 belong to groups IIE, III, V, and X [Peroutka 2008]; secreted phospholipase A2 [Peroutka 2008, Yamamoto 2017]; sPLA2-X [Peroutka 2008, Yamamoto 2017]; calcium-independent phospholipase A2 [Ma 2010, Bhattacharya 2009]; iPLA2 [Ma 2010, Boittin 2010, Bhattacharya 2009]; Ca2+-independent PLA2 [Boittin 2010]; secretory Ca2+-dependent PLA2 [Chalbot 2009]; cPLA2 alpha [Tai 2010]; cytosolic phospholipase A2 alpha [Tai 2010]; GVIA PLA2 [Burke 2009c]; phospholipase A2 [Burke 2009c]; lipoprotein associated phospholipase A2 [Markakis 2010]; cPLA2alpha (isoform) [Ghomashchi 2010]; cPLA2beta (isoform) [Ghomashchi 2010]; cPLA2zeta (isoform) [Ghomashchi 2010]; group IVB phospholipase A2 [Ghomashchi 2010]; group X secreted phospholipase A2 [Escoffier 2011]; GX sPLA2 [Escoffier 2011]; phospholipase A2IValpha [Zizza 2012]; PLA2IValpha [Zizza 2012]; cPLA2alpha [Naini 2016]; phospholipase A2alpha [Naini 2016]; aiPLA2 [Fisher 2018]; peroxiredoxin 6 [Fisher 2018]; Prdx6 [Fisher 2018]; Pla2g4a [Chuang 2015]; Pla2g4b [Chuang 2015]; sPLA2-IID [Yamamoto 2017]; sPLA2-IIE [Yamamoto 2017]; sPLA2-IIF [Yamamoto 2017]

References:
[Steiner 1991] Steiner, M. Localization and characterization of phospholipase A2 in mouse mammary gland-derived cells (1991), Arch. Biochem. Biophys., 286, 293-299.
[Winstead 2000] Winstead, M.V.; Balsinde, J.; Dennis, E.A. Calcium-independent phospholipase A2: structure and function (2000), Biochim. Biophys. Acta, 1488, 28-39.
[Kita 2006] Kita, Y.; Ohto, T.; Uozumi, N.; Shimizu, T. Biochemical properties and pathophysiological roles of cytosolic phospholipase A2s (2006), Biochim. Biophys. Acta, 1761, 1317-1322.
[Bailey 2007] Bailey, R.W.; Olson, E.D.; Vu, M.P.; Brueseke, T.J.; Robertson, L.; Christensen, R.E.; Parker, K.H.; Judd, A.M.; Bell, J.D. Relationship between membrane physical properties and secretory phospholipase A2 hydrolysis kinetics in S49 cells during ionophore-induced apoptosis (2007), Biophys. J., 93, 2350-2362.
[Abe 2006] Abe, A.; Hiraoka, M.; Shayman, J.A. Positional specificity of lysosomal phospholipase A2 (2006), J. Lipid Res., 47, 2268-2279.
[Grkovich 2009] Grkovich, A.; Armando, A.; Quehenberger, O.; Dennis, E.A. TLR-4 mediated group IVA phospholipase A2 activation is phosphatidic acid phosphohydrolase 1 and protein kinase C dependent (2009), Biochim. Biophys. Acta, 1791, 975-982.
[Bate 2008] Bate, C.; Tayebi, M.; Williams, A. Sequestration of free cholesterol in cell membranes by prions correlates with cytoplasmic phospholipase A2 activation (2008), BMC Biol., 6, 8.
[Burke 2009a] Burke, J.E.; Dennis, E.A. Phospholipase A2 biochemistry (2009), Cardiovasc. Drugs Ther., 23, 49-59.
[Oslund 2008] Oslund, R.C.; Cermak, N.; Gelb, M.H. Highly specific and broadly potent inhibitors of mammalian secreted phospholipases A2 (2008), J. Med. Chem., 51, 4708-4714.
[Peroutka 2008] Peroutka, R.J.; Elshourbagy, N.; Piech, T.; Butt, T.R. Enhanced protein expression in mammalian cells using engineered SUMO fusions: secreted phospholipase A2 (2008), Protein Sci., 17, 1586-1595.
[Ma 2010] Ma, L.; Uchida, H.; Nagai, J.; Inoue, M.; Aoki, J.; Ueda, H. Evidence for de novo synthesis of lysophosphatidic acid in the spinal cord through phospholipase A2 and autotaxin in nerve injury-induced neuropathic pain (2010), J. Pharmacol. Exp. Ther., 333, 540-546.
[Boittin 2010] Boittin, F.X.; Shapovalov, G.; Hirn, C.; Ruegg, U.T. Phospholipase A2-derived lysophosphatidylcholine triggers Ca2+ entry in dystrophic skeletal muscle fibers (2010), Biochem. Biophys. Res. Commun., 391, 401-406.
[Chalbot 2009] Chalbot, S.; Zetterberg, H.; Blennow, K.; Fladby, T.; Grundke-Iqbal, I.; Iqbal, K. Cerebrospinal fluid secretory Ca2+-dependent phospholipase A2 activity is increased in Alzheimer disease (2009), Clin. Chem., 55, 2171-2179.
[Tai 2010] Tai, N.; Kuwabara, K.; Kobayashi, M.; Yamada, K.; Ono, T.; Seno, K.; Gahara, Y.; Ishizaki, J.; Hori, Y. Cytosolic phospholipase A2 alpha inhibitor, pyrroxyphene, displays anti-arthritic and anti-bone destructive action in a murine arthritis model (2010), Inflamm. Res., 59, 53-62.
[Bhattacharya 2009] Bhattacharya, A.; Muller, F.L.; Liu, Y.; Sabia, M.; Liang, H.; Song, W.; Jang, Y.C.; Ran, Q.; Van Remmen, H. Denervation induces cytosolic phospholipase A2-mediated fatty acid hydroperoxide generation by muscle mitochondria (2009), J. Biol. Chem., 284, 46-55.
[Burke 2009c] Burke, J.; Dennis, E. Phospholipase A2 structure/function, mechanism, and signaling (2009), J. Lipid Res., 50 Suppl, S237-S242.
[Markakis 2010] Markakis, K.P.; Koropouli, M.K.; Grammenou-Savvoglou, S.; van Winden, E.C.; Dimitriou, A.A.; Demopoulos, C.A.; Tselepis, A.D.; Kotsifaki, E.E. Implication of lipoprotein associated phospholipase A2 activity on oxidized low density lipoprotein uptake by macrophages (2010), J. Lipid Res., 51, 2191-2201.
[Ghomashchi 2010] Ghomashchi, F.; Naika, G.S.; Bollinger, J.G.; Aloulou, A.; Lehr, M.; Leslie, C.C.; Gelb, M.H. Interfacial kinetic and binding properties of mammalian group IVB phospholipase A2 (cPLA2beta) and comparison with the other cPLA2 isoforms (2010), J. Biol. Chem., 285, 36100-36111.
[Escoffier 2011] Escoffier, J.; Pierre, V.; Jemel, I.; Munch, L.; Boudhraa, Z.; Ray, P.; De Waard, M.; Lambeau, G.; Arnoult, C. Group X secreted phospholipase A2 specifically decreases sperm motility in mice (2011), J. Cell. Physiol., 226, 2601-2609.
[Zizza 2012] Zizza, P.; Iurisci, C.; Bonazzi, M.; Cossart, P.; Leslie, C.C.; Corda, D.; Mariggio, S. Phospholipase A2IValpha regulates phagocytosis independent of its enzymatic activity (2012), J. Biol. Chem., 287, 16849-16859.
[Naini 2016] Naini, S.M.; Choukroun, G.J.; Ryan, J.R.; Hentschel, D.M.; Shah, J.V.; Bonventre, J.V. Cytosolic phospholipase A2alpha regulates G1 progression through modulating FOXO1 activity (2016), FASEB J., 30, 1155-1170 .
[Fisher 2018] Fisher, A.B. The phospholipase A2 activity of peroxiredoxin 6 (2018), J. Lipid Res., 59, 1132-1147 .
[Chuang 2015] Chuang, D.Y.; Simonyi, A.; Kotzbauer, P.T.; Gu, Z.; Sun, G.Y. Cytosolic phospholipase A2 plays a crucial role in ROS/NO signaling during microglial activation through the lipoxygenase pathway (2015), J. Neuroinflammation, 12, 199 .
[Yamamoto 2017] Yamamoto, K.; Miki, Y.; Sato, H.; Murase, R.; Taketomi, Y.; Murakami, M. Secreted phospholipase A2 specificity on natural membrane phospholipids (2017), Methods Enzymol., 583, 101-117 .